YNCK0016W (SGD:S000006642)
Organism: Saccharomyces cerevisiae S288C
Type: Gene Ontology causal activity model

Annotated activities:
- YNCK0016W acts in translational elongation [curator inference: PMID 9023104]
- YNCK0016W has triplet codon-amino acid adaptor activity [match to sequence model: PMID 9023104]
Other statements:
- YNCK0016W (located in cytosol) [curator inference: PMID 9023104]